Caption: The metabolic pathway of amino acid glutamate (a) and expression changes of related genes (b). The mRNA levels of genes shown in red were increased. The values in the figure indicates RPKM. GLS, glutaminase; GS, glutamine synthetase; P5CR, △1-pyrroline-5-carboxylate reductase
Paper: Transcriptome analysis reveals the activation of neuroendocrine-immune system in shrimp hemocytes at the early stage of WSSV infection. Fuxuan Wang, et al. BMC Genomics. 2019;20:247. PMC6437892, Fig. 3
Pathway figure: Metabolic pathway of amino acid glutamate (a) and expression changes of related genes (b)
